Methylglyoxal degradation in Pseudomonas putida (strain GB-1)

Class: Secondary metabolite metabolism

Sub-pathway: (R)-lactate from methylglyoxal
Step 2 of 2: Hydroxyacylglutathione hydrolase, gene gloB (PputGB1_3716), UniProt B0KN02, EC 3.1.2.6
  an S-(2-hydroxyacyl)glutathione + H2O = a 2-hydroxy carboxylate + glutathione + H(+) [RHEA:21864]
  Cofactors: Zn(2+)
  Function: Thiolesterase that catalyzes the hydrolysis of S-D-lactoyl-glutathione to form glutathione and D-lactic acid.
  Evidence for the pathway: by sequence model
